Ceramide-3 Phytosphingosine:n-C24:0OH) (cpd15226) in ModelSEED biochemistry

formula C42H85NO5, charge 0, mass 683.0

Synonyms: Ceramide-3 (Phytosphingosine:n-C24:0OH)

BiGG cer3_24

Formed in:
- NADPH + O2 + H+ + Ceramide-2 Phytosphingosine:n-C24:0) <=> H2O + NADP + Ceramide-3 Phytosphingosine:n-C24:0OH) (rxn09601)
- H2O + 0.01 Inositol phosphorylceramide, ceramide-3 (24C), yeast-specific <=> H+ + Inositol 1-phosphate + Ceramide-3 Phytosphingosine:n-C24:0OH) (rxn13330)
- H2O + 0.01 mannose-(inositol-P)2-ceramide, ceramide-3 (24C), yeast-specific <=> H+ + Ceramide-3 Phytosphingosine:n-C24:0OH) + Mannose-(inositol-P)2 (rxn13351)
- H2O + 0.01 mannose-inositol phosphorylceramide, ceramide-3 (24C), yeast-specific <=> H+ + Ceramide-3 Phytosphingosine:n-C24:0OH) + mannose-1D-myo-Inositol 1-phosphate (rxn13357)
Consumed in:
- 0.01 1-Phosphatidyl-myo-inositol + Ceramide-3 Phytosphingosine:n-C24:0OH) <=> 0.01 1,2-Diacylglycerol, yeast-specific + 0.01 Inositol phosphorylceramide, ceramide-3 (24C), yeast-specific (rxn09595)